Organism: Streptococcus thermophilus (strain CNRZ 1066)

Sub-pathway: NAD(+) from deamido-NAD(+) (ammonia route)
Step 1 of 1: NH(3)-dependent NAD(+) synthetase, gene nadE (str0227), UniProt Q5M1L1, EC 6.3.1.5
  deamido-NAD(+) + NH4(+) + ATP = AMP + diphosphate + NAD(+) + H(+) [RHEA:21188]
  Function: Catalyzes the ATP-dependent amidation of deamido-NAD to form NAD. Uses ammonia as a nitrogen source.
  Evidence for the pathway: by sequence model

Pathway: NAD(+) biosynthesis (cofactor biosynthesis) in Streptococcus thermophilus (strain CNRZ 1066).
